EC 1.5.3.16: spermine oxidase (BRENDA) (part 3 of 3)
Reaction: spermine + O2 + H2O = spermidine + 3-aminopropanal + H2O2

Bonaiuto, E.; Grancara, S.; Martinis, P.; Stringaro, A.; Colone, M.; Agostinelli, E.; Macone, A.; Stevanato, R.; Vianello, F.; Toninello, A.; Di Paolo, M.L. A novel enzyme with spermine oxidase properties in bovine liver mitochondria identification and kinetic characterization (2015), Free Radic. Biol. Med., 81, 88-99 .
Organisms: Bos taurus
Substrates and products: N,N'-bis(3-aminopropyl)ethylenediamine + O2 + H2O -> ?; N1-acetylspermine + O2 + H2O -> ?; spermidine + O2 + H2O -> ?; spermine + O2 + H2O -> spermidine + 3-aminopropanal + H2O2
Inhibitors (-): N,N'-bis(2,3-butadienyl)-1,4-butanediamine (i.e. MDL72527); triethylenetetramine (competitive inhibitor with spermine as substrate)
Ki: 0.172 mM for triethylenetetramine (pH 7.2, 37°C, with spermine as substrate)
KM: 0.211 mM for spermine (pH 7.2, 37°C); 1.898 mM for N,N'-bis(3-aminopropyl)ethylenediamine (pH 7.2, 37°C); 2.125 mM for N1-acetylspermine (pH 7.2, 37°C); 2.34 mM for spermidine (pH 7.2, 37°C)
Localisation: mitochondrial matrix
Source tissue: liver
pH optimum: 7.2 (assay at)
Temperature optimum: 37 °C (assay at)

Tavladoraki, P.; Cona, A.; Angelini, R. Copper-containing amine oxidases and FAD-dependent polyamine oxidases are key players in plant tissue differentiation and organ development (2016), Front. Plant Sci., 7, 824 .
Organisms: Arabidopsis thaliana
Protein: PAO4 (Q8H191), PAO1 (Q9FNA2)
Natural substrates and products: spermine + O2 + H2O -> spermidine + 3-aminopropanal + H2O2
Substrates and products: norspermine + O2 + H2O -> ?; thermospermine + O2 + H2O -> norspermidine + ?
Function: physiological function (senescence); physiological function (stress response)
Localisation: cytosol
Names used: AtPAO4; PAO1

Cervelli, M.; Polticelli, F.; Fiorucci, L.; Angelucci, E.; Federico, R.; Mariottini, P. Inhibition of acetylpolyamine and spermine oxidases by the polyamine analogue chlorhexidine (2013), J. Enzyme Inhib. Med. Chem., 28, 463-467 .
Organisms: Mus musculus
Protein: Smox (Q99K82)
Natural substrates and products: spermine + O2 + H2O; comment, then products: the enzyme is involved in the catabolism of polyamines spermidine + 3-aminopropanal + H2O2
Substrates and products: spermine + O2 + H2O -> spermidine + 3-aminopropanal + H2O2; spermine + O2 + H2O the enzyme is involved in the catabolism of polyamines; products: spermidine + 3-aminopropanal + H2O2
Inhibitors (-): Chlorhexidine poor inhibitor; N,N'-bis(2,3-butadienyl)-1,4-butanediamine i.e. MDL 72527. Binding of the inhibitor to the enzyme takes place essentially only through a hydrophobic interaction with Trp62 side chain
Function: metabolism the enzyme is involved in the catabolism of polyamines
Cloning: expression in Escherichia coli
Application: medicine the selective inhibitors of spermine oxidase represent an important tool for the development of novel anti-neoplastic drugs
Names used: SMO
KM (mM): 0.09 spermine pH 8.3, 25°C
kcat (1/s): 4.5 spermine pH 8.3, 25°C
Ki (mM): 0.00055 Chlorhexidine pH 8.3, 25°C

Ahou, A.; Martignago, D.; Alabdallah, O.; Tavazza, R.; Stano, P.; Macone, A.; Pivato, M.; Masi, A.; Rambla, J.L.; Vera-Sirera, F.; Angelini, R.; Federico, R.; Tavladoraki, P. A plant spermine oxidase/dehydrogenase regulated by the proteasome and polyamines (2014), J. Exp. Bot., 65, 1585-1603 .
Organisms: Arabidopsis thaliana
Protein: PAO5 (Q9SU79)
Substrates and products: no activity with spermidine; N1-acetylspermine + O2 + H2O -> ? (the enzyme AtPAO5 has a better activity as a dehydrogenase rather than as an oxidase. With the best electron acceptor (ferricenium), the best in vitro substrate for recombinant AtPAO5 is N1-acetylspermine); norspermine + O2 + H2O -> ? (the enzyme AtPAO5 has a better activity as a dehydrogenase rather than as an oxidase. With the best electron acceptor (ferricenium), the best in vitro substrate for recombinant AtPAO5 is N1-acetylspermine); spermine + O2 + H2O -> spermidine + 3-aminopropanal + H2O2 (the enzyme AtPAO5 has a better activity as a dehydrogenase rather than as an oxidase. With the best electron acceptor (ferricenium), the best in vitro substrate for recombinant AtPAO5 is N1-acetylspermine); thermospermine + O2 + H2O -> ? (the enzyme AtPAO5 has a better activity as a dehydrogenase rather than as an oxidase. With the best electron acceptor (ferricenium), the best in vitro substrate for recombinant AtPAO5 is N1-acetylspermine)
Cofactors: FAD
KM: 0.0046 mM for O2 (pH 7.5, 25°C, cosubstrate: N1-acetylspermine); 0.0051 mM for O2 (pH 7.5, 25°C, cosubstrate: thermospermine); 11 mM for O2 (pH 7.5, 25°C, cosubstrate: spermine)
Expression: up-regulated (positive regulation of AtPAO5 expression by polyamines at the transcriptional and post-transcriptional level)
Localisation: cytosol
pH optimum: 7.5-8
Names used: AtPAO5

Hou, Z.; Liu, G.; Hou, L.; Wang, L.; Liu, X. Regulatory function of polyamine oxidase-generated hydrogen peroxide in ethylene-induced stomatal closure in Arabidopsis thaliana (2013), J. Integr. Agric., 12, 251-262 .
Organisms: Arabidopsis thaliana
Protein: PAO4 (Q8H191)
Function: physiological function (the enzyme is a source of H2O2 generation in Arabidopsis guard cells and plays crucial roles in stomatal movement)
Names used: AtPAO4

Mo, H.; Wang, X.; Zhang, Y.; Zhang, G.; Zhang, J.; Ma, Z. Cotton polyamine oxidase is required for spermine and camalexin signalling in the defence response to Verticillium dahliae (2015), Plant J., 83, 962-975 .
Organisms: Gossypium hirsutum
Natural substrates and products: spermine + O2 + H2O -> spermidine + 3-aminopropanal + H2O2 (the enzyme contributes to resistance of the plant against Verticillium dahliae through the mediation of spermine and camalexin signalling)
Substrates and products: spermine + O2 + H2O -> spermidine + 3-aminopropanal + H2O2
Function: physiological function (the enzyme contributes to resistance of the plant against Verticillium dahliae through the mediation of spermine and camalexin signalling)
Subunits: x * 553900, calculated from sequence
pH optimum: 8 (substrate: spermine)
pH range: 7.5-9 (7.5: about 30% of maximal activity, pH 9.0: about 40% of maximal activity, substrate: spermine)
Temperature optimum: 40 °C (substrate: spermine)
Temperature range: 37-45 °C (37°C: about 80% of maximal activity, 45°C: about 55% of maximal activity, substrate: spermine)
Cloning: constitutive expression of GhPAO in Arabidopsis thaliana produces improved resistance to Verticillium dahliae (a destructive, soil-borne fungal pathogen) and maintains putrescine, spermidine and spermine at high levels
Names used: GhPAO

Leonetti, A.; Baroli, G.; Fratini, E.; Pietropaoli, S.; Marcoli, M.; Mariottini, P.; Cervelli, M. Epileptic seizures and oxidative stress in a mouse model over-expressing spermine oxidase (2020), Amino Acids, 52, 129-139 .
Organisms: Mus musculus
Protein: Smox (Q99K82)
Function: physiological function (spermine oxidase, as a hydrogen peroxide producer, may be involved in the oxidative stress during epilepsy. In a mouse model overexpressing SMOX specifically in the brain cortex, transgenic mice compared to controls showed a higher susceptibility towards pentylentetrazole and display an altered polyamine content with rise of 8-oxo-7,8-dihydro-2'-deoxyguanosine level, and an augmentation of system xc- as a defence mechanism)
Application: medicine (spermine oxidase, as a hydrogen peroxide producer, may be involved in the oxidative stress during epilepsy. In a mouse model overexpressing SMOX specifically in the brain cortex, transgenic mice compared to controls showed a higher susceptibility towards pentylentetrazole and display an altered polyamine content with rise of 8-oxo-7,8-dihydro-2'-deoxyguanosine level, and an augmentation of system xc as a defence mechanism)

Leonetti, A.; Cervoni, L.; Polticelli, F.; Kanamori, Y.; Yurtsever, Z.N.; Agostinelli, E.; Mariottini, P.; Stano, P.; Cervelli, M. Spectroscopic and calorimetric characterization of spermine oxidase and its association forms (2017), Biochem. J., 474, 4253-4268 .
Organisms: Homo sapiens
Protein: SMOX (Q9NWM0)
Cofactors: FAD (unfolding of the FAD-binding domain occurs at 57.6°C (melting temperature) in the absence of dithiothreitol and at 49.4°C in presence of dithiothreitol)
Thermal stability: 55 °C (melting temperature, presence of dithiothreitol); 56 °C (meling temperature)
Cloning: expression in Escherichia coli

Hu, T.; Sun, D.; Zhang, J.; Xue, R.; Janssen, H.L.A.; Tang, W.; Dong, L. Spermine oxidase is upregulated and promotes tumor growth in hepatocellular carcinoma (2018), Hepatol. Res., 48, 967-977 .
Organisms: Homo sapiens
Protein: SMOX (Q9NWM0)
Source tissue: carcinoma cell (hepatocellular carcinoma cell)
Application: medicine (SMOX is overexpressed in hepatocellular carcinoma cell lines and clinical hepatocellular carcinoma tissues. SMOX expression levels are gradually increased in normal liver, chronic hepatitis, and hepatocellular carcinoma tissues. Increased SMOX expression is correlated with poor clinical features of hepatocellular carcinoma. Positive SMOX expression in tumor tissues indicate worse overall survival of patients and shorter relapse-free survival. Knockdown of SMOX inhibits hepatocellular carcinoma cell proliferation, arrested cell cycle at S phase, and results in an increase of apoptosis)

Reinoso-Sanchez, J.F.; Baroli, G.; Duranti, G.; Scaricamazza, S.; Sabatini, S.; Valle, C.; Morlando, M.; Casero, R.A.; Bozzoni, I.; Mariottini, P.; Ceci, R.; Cervelli, M. Emerging role for linear and circular spermine oxidase RNAs in skeletal muscle physiopathology (2020), Int. J. Mol. Sci., 21, 8227 .
Organisms: Mus musculus
Protein: Smox (Q99K82)
Function: physiological function (during C2-C12 myotube differentiation, linear and circular RNA derived from SMOX gene show the same trend of expression. In atrophy, circSMOX levels significantly increase compared to the physiological state, in both in vitro and in vivo models. In both amyotrophic lateral sclerosis mouse models studied, an increased expression of circSMOX and a decreased expression of the linear SMOX mRNA are observed)
Source tissue: skeletal muscle
Application: medicine (during C2-C12 myotube differentiation, linear and circular RNA derived from SMOX gene show the same trend of expression. In atrophy, circSMOX levels significantly increase compared to the physiological state, in both in vitro and in vivo models. In both amyotrophic lateral sclerosis mouse models studied, an increased expression of circSMOX and a decreased expression of the linear SMOX mRNA are observed)

Sun, L.; Yang, J.; Qin, Y.; Wang, Y.; Wu, H.; Zhou, Y.; Cao, C. Discovery and antitumor evaluation of novel inhibitors of spermine oxidase (2019), J. Enzyme Inhib. Med. Chem., 34, 1140-1151 .
Organisms: Homo sapiens
Protein: SMOX (Q9NWM0)
Inhibitors (-): N-(3-[[3-(dimethylamino)propyl]amino]propyl)-8-quinolinecarboxamide (i.e. SI-4650, inhibits spermine oxidase enzyme activity, increases substrate spermine content and reduces product spermidine content. Treatment suppresses cell proliferation and migration, the inhibitor causes cell cycle arrest, induces cell apoptosis, and promotes autophagy)
Source tissue: A-549 cell

Di Paolo, M.L.; Cervelli, M.; Mariottini, P.; Leonetti, A.; Polticelli, F.; Rosini, M.; Milelli, A.; Basagni, F.; Venerando, R.; Agostinelli, E.; Minarini, A. Exploring the activity of polyamine analogues on polyamine and spermine oxidase methoctramine, a potent and selective inhibitor of polyamine oxidase (2019), J. Enzyme Inhib. Med. Chem., 34, 740-752 .
Organisms: Mus musculus
Protein: Smox (Q99K82)
Substrates and products: N1-(3-[[(thiophen-2-yl)methyl]amino]propyl)octane-1,8-diamine + O2 + H2O -> octane-1,8-diamine + N1-[(thiophen-2-yl)methyl]propanal + H2O2; N1-benzyldodecane-1,12-diamine + O2 + H2O -> dodecane-1,12-diamine + N1-benzylpropanal + H2O2; N1-benzylspermine + O2 + H2O -> spermidine + 3-(benzylamino)propanal + H2O2; N1-[(naphthalen-2-yl)methyl]spermine + O2 + H2O -> spermidine + N1-[(naphthalen-2-yl)methyl]propanal + H2O2; N1-[(pyridin-2-yl)methyl]spermine + O2 + H2O -> spermidine + N1-[(pyridin-2-yl)methyl]propanal + H2O2; N1-[(thiophen-2-yl)methyl]dodecane-1,12-diamine + O2 + H2O -> ?; N1-[(thiophen-2-yl)methyl]spermine + O2 + H2O -> spermidine + N1-[(thiophen-2-yl)methyl]propanal + H2O2; spermine + O2 + H2O -> spermidine + 3-aminopropanal + H2O2
Inhibitors (-): 6,6'-[ethane-1,2-diyldi(piperidine-4,1-diyl)]bis[N-[(2-methoxyphenyl)methyl]hexan-1-amine] (17fold selectivity for spermine oxidase over polyamine oxidase); Chlorhexidine; methoctramine (120fold selectivity for spermine oxidase over polyamine oxidase); N1,N1'-(pentane-1,5-diyl)bis[N6-[(2-methoxyphenyl)methyl]hexane-1,6-diamine] (9fold selectivity for spermine oxidase over polyamine oxidase); N1,N7-bis(6-[[(2-methoxyphenyl)methyl]amino]hexyl)heptane-1,7-diamine (40fold selectivity for spermine oxidase over polyamine oxidase)
Ki: 0.0012 mM for methoctramine (pH 7.5, 37°C); 0.0019 mM for N1,N7-bis(6-[[(2-methoxyphenyl)methyl]amino]hexyl)heptane-1,7-diamine (pH 7.5, 37°C); 0.0038 mM for Chlorhexidine (pH 7.5, 37°C); 0.0046 mM for N1,N1'-(pentane-1,5-diyl)bis[N6-[(2-methoxyphenyl)methyl]hexane-1,6-diamine] (pH 7.5, 37°C); 0.0075 mM for 6,6'-[ethane-1,2-diyldi(piperidine-4,1-diyl)]bis[N-[(2-methoxyphenyl)methyl]hexan-1-amine] (pH 7.5, 37°C)
KM: 0.01 mM for N1-[(thiophen-2-yl)methyl]spermine (pH 7.5, 37°C); 0.015 mM for N1-[(naphthalen-2-yl)methyl]spermine (pH 7.5, 37°C); 0.019 mM for N1-benzylspermine (pH 7.5, 37°C); 0.245 mM for N1-[(pyridin-2-yl)methyl]spermine (pH 7.5, 37°C); 0.495 mM for spermine (pH 7.5, 37°C); 1.06 mM for N1-(3-[[(thiophen-2-yl)methyl]amino]propyl)octane-1,8-diamine (pH 7.5, 37°C); 1.74 mM for N1-[(thiophen-2-yl)methyl]dodecane-1,12-diamine (pH 7.5, 37°C); 1.99 mM for N1-benzyldodecane-1,12-diamine (pH 7.5, 37°C)
Names used: SMOX

Sagor, G.H.M.; Inoue, M.; Kusano, T.; Berberich, T. Expression profile of seven polyamine oxidase genes in rice (Oryza sativa) in response to abiotic stresses, phytohormones and polyamines (2021), Physiol. Mol. Biol. Plants, 27, 1353-1359 .
Organisms: Oryza sativa Japonica Group
Protein: PAO6 (A0A0P0XM10), PAO7 (Q0J290), PAO5 (Q0J954), PAO4 (Q7XR46) (PAO6 (A0A0P0XM10): isoform PAO6; PAO7 (Q0J290): isoform PAO6; PAO5 (Q0J954): isoform PAO5; PAO4 (Q7XR46): isoform PAO4)
Expression: down-regulated (expression of polyamine oxidase PAO4 is mildly induced by heat, cold, oxidative stress); down-regulated (expression of polyamine oxidase PAO7 is negatively regulated upon treatment with isopentenyl adenine, gibberellic acid and all polyamines); down-regulated (expression of polyamine oxidases PAO2 and PAO6 is negatively regulated upon indole acetic acid, isopentenyl adenine, gibberellic acid, abscisic acid); up-regulated (the expression of polyamine oxidases PAO2 and PAO6 is strongly induced upon wounding, drought, salinity, oxidative stress (H2O2), and exogenous application of jasmonic acid, spermidine, spermine, thermospermine)
Localisation: extracellular
Names used: PAO4; PAO5; PAO6; PAO7

Uemura, T.; Takasaka, T.; Igarashi, K.; Ikegaya, H. Spermine oxidase promotes bile canalicular lumen formation through acrolein production (2017), Sci. Rep., 7, 14841 .
Organisms: Homo sapiens
Protein: SMOX (Q9NWM0)
Function: physiological function (SMOX plays a role in the formation of bile canalicular lumen in liver cells. Knockdown of SMOX reduces the formation of bile canalicular lumen. Phosphorylated protein kinase B is localized to canalicular lumen and treatment with an inhibitor significantly reduces the formation of bile canalicular lumen. Acrolein scavenger also inhibits the formation of bile canalicular lumen. Tumor suppressor PTEN, phosphatase and tensin homolog and an inhibitor of protein kinase B are alkylated in a SMOX-dependent manner)
Localisation: membrane (SMOX localizes to the bile canalicular lumen of hepatocytes)
Source tissue: Hep-G2 cell
Names used: SMOX